Coenzyme A
Salmo salar, Comparative Toxicogenomics Database, MeSH D003065

Effects on cell and tissue processes:
- [Dichlorodiphenyl Dichloroethylene affects coenzyme A metabolic process] which results in increased abundance of Coenzyme A, in Hepatocytes, Cells, Cultured (PMID 29148584)
